Ethamoxytriphetol
KEGG compound C14596
Also called: 4-Methoxy-alpha-[4-[2-(diethylamino)ethoxy]phenyl]-alpha-phenylbenzeneethanol

Properties:
* Formula: C27H33NO3
* Exact mass: 419.246
* Mol weight: 419.5558

Cross-references:
* CAS: 67-98-1
* PubChem: 17395596
* ChEBI: 34748
* ChEMBL: CHEMBL47647
* NIKKAJI: J4.855K
